Ma2005-digital response of p53 to DNA damage-ATM Activation Module (BioModels MODEL2005130001)

Recent observations show that the single-cell response of p53 to ionizing radiation (IR) is “digital” in that it is the number of oscillations rather than the amplitude of p53 that shows dependence on the radiation dose. We present a model of this phenomenon. In our model, double-strand break (DSB) sites induced by IR interact with a limiting pool of DNA repair proteins, forming DSB–protein complexes at DNA damage foci. The persisting complexes are sensed by ataxia telangiectasia mutated (ATM), a protein kinase that activates p53 once it is phosphorylated by DNA damage. The ATM-sensing module switches on or off the downstream p53 oscillator, consisting of a feedback loop formed by p53 and its negative regulator, Mdm2. In agreement with experiments, our simulations show that by assuming stochasticity in the initial number of DSBs and the DNA repair process, p53 and Mdm2 exhibit a coordinated oscillatory dynamics upon IR stimulation in single cells, with a stochastic number of oscillations whose mean increases with IR dose. The damped oscillations previously observed in cell populations can be explained as the aggregate behavior of single cell
Publication: A plausible model for the digital response of p53 to DNA damage. | Ma L, Wagner J, Rice JJ, Hu W, Levine AJ, Stolovitzky GA | Proceedings of the National Academy of Sciences of the United States of America , 10/ 2005 , Volume 102 , Issue 40 , pages: 14266-14271 , PubMed ID: 16186499 | IBM Thomas J. Watson Research Center, Yorktown Heights, NY 10598, USA. | Recent observations show that the single-cell response of p53 to ionizing radiation (IR) is "digital" in that it is the number of oscillations rather than the amplitude of p53 that shows dependence on the radiation dose. We present a model of this phenomenon. In our model, double-strand break (DSB) sites induced by IR interact with a limiting pool of DNA repair proteins, forming DSB-protein complexes at DNA damage foci. The persisting complexes are sensed by ataxia telangiectasia mutated (ATM), a protein kinase that activates p53 once it is phosphorylated by DNA damage. The ATM-sensing module switches on or off the downstream p53 oscillator, consisting of a feedback loop formed by p53 and its negative regulator, Mdm2. In agreement with experiments, our simulations show that by assuming stochasticity in the initial number of DSBs and the DNA repair process, p53 and Mdm2 exhibit a coordinated oscillatory dynamics upon IR stimulation in single cells, with a stochastic number of oscillations whose mean increases with IR dose. The damped oscillations previously observed in cell populations can be explained as the aggregate behavior of single cells.

Format: SBML (L2V4)

Annotations: isDescribedBy (1 statement); PubMed 16186499; hasProperty (3 statements)